# semaphorin 5
KEGG ortholog K06841
Symbol: SEMA5

[Pathways]
- Axon guidance (map04360)

[Diseases]
- Chromosome 5p deletion syndrome (H00764)

[Genes in model organisms]
- Homo sapiens (human): SEMA5B, SEMA5A
- Mus musculus (house mouse): Sema5a, Sema5b
- Drosophila melanogaster (fruit fly): Sema5c
- Rattus norvegicus (rat): Sema5b, Sema5a
- Danio rerio (zebrafish): sema5bb, sema5ba, sema5a

[References]
- Simmons AD et al. Molecular cloning and mapping of human semaphorin F from the Cri-du-chat candidate interval. Biochem Biophys Res Commun 242:685-91 (1998) PMID:9464278
- Roth L et al. The many faces of semaphorins: from development to pathology. Cell Mol Life Sci 66:649-66 (2009) doi:10.1007/s00018-008-8518-z
